MNXR206586: reaction in the MetaNetX namespace

Reaction: L-dehydroascorbic acid + 20-hydroxy-D4-neuroprostane + H2O = 20-hydroperoxy-H4-neuroprostane + H(+) + L-ascorbate
Mass and charge balanced.
Compounds:
- L-dehydroascorbic acid (MNXM1108062; chebi:27956), C6H6O6, charge 0, SMILES O=C1O[C@H]([C@@H](O)CO)C(=O)C1=O
- 20-hydroxy-D4-neuroprostane (MNXM1560460; vmhM:CE6467), C22H31O5, charge -1, SMILES CCC(O)/C=C/[C@H]1C(=O)CC(O)[C@H]1C/C=C/C/C=C\C/C=C\CCC(=O)[O-]
- H2O (WATER; mnx:WATER), H2O, charge 0, SMILES [H]O[H]
- 20-hydroperoxy-H4-neuroprostane (MNXM1560451; vmhM:CE6451), C22H31O6, charge -1, SMILES CCC(/C=C\[C@H]1C2CC(OO2)[C@H]1C/C=C\C/C=C/C/C=C/CCC(=O)[O-])OO
- H(+) (MNXM1; mnx:PROTON), H, charge 1, SMILES [H+]
- L-ascorbate (MNXM727871; chebi:38290), C6H7O6, charge -1, SMILES O=C1O[C@H]([C@@H](O)CO)C([O-])=C1O

The same reaction in each source database:
- VMH RE2878C: h + L-ascorbate + 20-hydroperoxy-H4-neuroprostane => Water + dehydroascorbide(1-) + 20-hydroxy-D4-neuroprostane
